MNXR155720: Decanoyl acyl carrier proteinmalonyl CoA C acyltransferase

Reaction: Trans Dec 2 enoyl acyl carrier protein (MNXM1091732) + NADH (MNXM10) = Decanoyl acyl carrier protein (MNXM1092835) + NAD(+) (MNXM8)
Not balanced or not checked.
Compounds:
- Trans Dec 2 enoyl acyl carrier protein (MNXM1091732; biggM:2tdeacp)
- NADH (MNXM10; chebi:57945), C21H27N7O14P2, charge -2, SMILES NC(=O)C1=CN([C@@H]2O[C@H](COP(=O)([O-])OP(=O)([O-])OC[C@H]3O[C@@H](N4C=NC5=C4N=CN=C5N)[C@H](O)[C@@H]3O)[C@@H](O)[C@H]2O)C=CC1
- Decanoyl acyl carrier protein (MNXM1092835; biggM:decacp)
- NAD(+) (MNXM8; chebi:57540), C21H26N7O14P2, charge -1, SMILES NC(=O)C1=CC=C[N+]([C@@H]2O[C@H](COP(=O)([O-])OP(=O)([O-])OC[C@H]3O[C@@H](N4C=NC5=C4N=CN=C5N)[C@H](O)[C@@H]3O)[C@@H](O)[C@H]2O)=C1

The same reaction in each source database:
- BiGG DEMAT4 (Decanoyl acyl carrier proteinmalonyl CoA C acyltransferase): Nicotinamide adenine dinucleotide + Decanoyl acyl carrier protein = H+ + Nicotinamide adenine dinucleotide - reduced + Trans Dec 2 enoyl acyl carrier protein
